Organism: Haloferax volcanii (strain ATCC 29605 / DSM 3757 / JCM 8879 / NBRC 14742 / NCIMB 2012 / VKM B-1768 / DS2) (Halobacterium volcanii)

Sub-pathway: UMP from orotate
Step 1 of 2: Orotate phosphoribosyltransferase, gene pyrE2 (HVO_0333), UniProt D4GZW2, EC 2.4.2.10
  orotidine 5'-phosphate + diphosphate = orotate + 5-phospho-alpha-D-ribose 1-diphosphate [RHEA:10380]
  Cofactors: Mg(2+)
  Evidence for the pathway: by sequence model

Pathway: UMP biosynthesis via de novo pathway (pyrimidine metabolism) in Haloferax volcanii (strain ATCC 29605 / DSM 3757 / JCM 8879 / NBRC 14742 / NCIMB 2012 / VKM B-1768 / DS2) (Halobacterium volcanii).
